Organism: Homo sapiens

Regulation collected from pathway and interaction resources:
[this gene product] ([this gene product]) activates [this gene product] [BioGRID, HINT, NetPath, SPIKE, iPTMnet; PMID 25301942, 17189186, 20100829, 21157427, 29494751, 29746960, 36949045, 12551922, 18451177]
CDK1 (Cyclin-dependent kinase 1) activates [this gene product] [HPRD, HPRD-phos, NetworKIN, PhosphoPoint, PhosphoSite, RLIMS-P, SIGNOR, SPIKE, Sparser, dbPTM, iPTMnet, phosphoELM; PMID 12468530, 18669648, 17570479, 16103124, 21658600, 26829474]
ABL1 (Tyrosine-protein kinase ABL1) inhibits [this gene product] [PhosphoSite, REACH, SIGNOR, Sparser, iPTMnet; PMID 24044023, 26822153, 26391293, 26546517]
EP400 (E1A-binding protein p400) inhibits [this gene product] [HINT, InnateDB, SPIKE; PMID 23266955, 33961781, 14966270, 20351180]
GSK3B (Glycogen synthase kinase-3 beta) activates [this gene product] [ARN, HPRD, NetworKIN, PhosphoSite, REACH, SIGNOR, Sparser, iPTMnet, phosphoELM; PMID 22539723, 17570479, 21658600, 33381013]
UHRF1 (E3 ubiquitin-protein ligase UHRF1) activates [this gene product] [HINT, Wang; PMID 23677994, 29268763, 35951156]
CCNB1 (G2/mitotic-specific cyclin-B1) acts on [this gene product] [HPRD, HPRD-phos, PhosphoSite, iPTMnet, phosphoELM; PMID 12468530, 18669648]
MAPK14 (Mitogen-activated protein kinase 14) activates [this gene product] [PhosphoSite, SIGNOR, Sparser, iPTMnet; PMID 23685072, 25544752]
MDM2 (E3 ubiquitin-protein ligase Mdm2) inhibits [this gene product] [HPRD, SIGNOR, SPIKE; PMID 11927554, 16904321]
ATM (Serine-protein kinase ATM) acts on [this gene product] [HPRD, PhosphoPoint; PMID 16141325]
CCNB1+CDK1 complex activates [this gene product] [SIGNOR; PMID 12468530]
CDKN2A (Tumor suppressor ARF) inhibits (majority of sources) or activates [this gene product] [SPIKE, Wang; PMID 16915296]
CDKN2A (Cyclin-dependent kinase inhibitor 2A) inhibits (majority of sources) or activates [this gene product] [SPIKE, Wang; PMID 16915296]
CREBBP (Histone lysine acetyltransferase CREBBP) acts on [this gene product] [HPRD, HPRD-phos; PMID 16001085]
EP300 (Histone acetyltransferase p300) acts on [this gene product] [HPRD, HPRD-phos; PMID 16001085]
PML (Protein PML) activates [this gene product] [SPIKE; PMID 19150978]
PRKCE (Protein kinase C epsilon type) activates [this gene product] [SIGNOR, iPTMnet; PMID 17851107]
SIRT1 (NAD-dependent protein deacetylase sirtuin-1) inhibits (majority of sources) or activates [this gene product] [SPIKE, Wang; PMID 20100829]
TRIB3 (Tribbles homolog 3) acts on [this gene product] [HPRD, PhosphoPoint, SPIKE; PMID 16169070]
Signalling regulators without a cited paper, each activates [this gene product]: ATF2, BTK, CTNNB1, CUL3, NEK6, RPS6KA2, STK24 [Wang]; MAPK1, MAPK3 [Cui2007, Wang]; MAPK8, NEK3 [PhosphoNetworks, Wang]
Signalling regulators without a cited paper, each inhibits [this gene product]: ATXN1L [KEGG]
Signalling regulators without a cited paper, each acts on [this gene product]: MAPK11, MAPK12, MAPK13 [PhosphoSite]
ATF2 (Cyclic AMP-dependent transcription factor ATF-2) represses transcription of [this gene product] [TRRUST; PMID 18397884]
BRD4 (Bromodomain-containing protein 4) induces transcription of [this gene product] [IntAct; PMID 24360279]
CLOCK (Circadian locomoter output cycles protein kaput) induces transcription of [this gene product] [TRRUST, DoRothEA confidence D; PMID 18458078]
STAT6 (Signal transducer and activator of transcription 6) regulates transcription of [this gene product] [PAZAR; PMID 21828071]
Transcription factors without a cited paper, each induces transcription of [this gene product]: SP1 [TFactS]
Phosphorylation at Tyr44 by ABL1 [PhosphoSite, REACH, Sparser; PMID 26391293, 26546517]
Phosphorylation at Ser86 by CDK1 [HPRD, KEA, PhosphoSite, SIGNOR; PMID 12468530, 18669648, 16103124]; CCNB1 [HPRD, KEA, PhosphoSite, SIGNOR; PMID 12468530, 18669648, 16103124]; GSK3B [KEA, PhosphoSite, REACH, SIGNOR, Sparser; PMID 17570479, 21658600, 33381013]
Phosphorylation at Ser90 by CDK1 [HPRD, KEA, PhosphoSite, RLIMS-P, SIGNOR, Sparser, dbPTM, phosphoELM; PMID 12468530, 18669648, 17570479, 16103124, 26829474]; CCNB1 [HPRD, KEA, SIGNOR; PMID 12468530, 18669648]; GSK3B [KEA, PhosphoSite; PMID 17570479]
Phosphorylation at Thr106 by MAPK14 [PhosphoSite]; MAPK11 [PhosphoSite]; MAPK12 [PhosphoSite]; MAPK13 [PhosphoSite]
Phosphorylation at Ser119 by CDK1 [HPRD, KEA, PhosphoSite, phosphoELM; PMID 12468530, 18669648]; CCNB1 [HPRD, KEA, PhosphoSite, phosphoELM; PMID 12468530, 18669648]; GSK3B [HPRD, PhosphoSite, phosphoELM]
Phosphorylation at Ser123 by CDK1 [HPRD, KEA, PhosphoSite, phosphoELM; PMID 12468530, 18669648]; CCNB1 [HPRD, KEA, PhosphoSite, phosphoELM; PMID 12468530, 18669648]; GSK3B [HPRD, PhosphoSite, phosphoELM]
Phosphorylation at Thr158 by MAPK14 [PhosphoSite, SIGNOR, Sparser; PMID 25544752]; MAPK11 [PhosphoSite]; MAPK12 [PhosphoSite]; MAPK13 [PhosphoSite]; DAPK3 [PhosphoSite]
Acetylation at Lys216 by CREBBP [HPRD; PMID 16001085]; EP300 [HPRD; PMID 16001085]
Acetylation at Lys230 by CREBBP [HPRD; PMID 16001085]; EP300 [HPRD; PMID 16001085]
Acetylation at Lys268 by CREBBP [HPRD; PMID 16001085]; EP300 [HPRD; PMID 16001085]
Acetylation at Lys282 by CREBBP [HPRD; PMID 16001085]; EP300 [HPRD; PMID 16001085]
Phosphorylation at Tyr294 by ABL1 [PhosphoSite, SIGNOR; PMID 24044023]
Acetylation at Lys301 by CREBBP [HPRD; PMID 16001085]; EP300 [HPRD; PMID 16001085]
Acetylation at Lys315 by CREBBP [HPRD; PMID 16001085]; EP300 [HPRD; PMID 16001085]
Binding partners, no direction known: ACTL6A [InnateDB, SPIKE; PMID 14966270, 17145710]; APBB1 [BioGRID, HINT, HPRD, HuRI, Lit-BM-17, SPIKE; PMID 25342469, 14699153, 15044485, 16223726, 11441186, 15331662, 17368826, 16713569]; ARIH2 [HPRD, SPIKE; PMID 16169070]; ATXN1 [HINT, HPRD, IntAct, SPIKE; PMID 17110330, 32814053, 17145710]; BARD1 [HPRD, SPIKE; PMID 15383276, 16713569]; BCL3 [HINT, HPRD, SPIKE; PMID 10362352, 15829968, 16713569]; BMI1 [HPRD, SPIKE; PMID 16169070, 17145710]; C1orf174 [HPRD, SPIKE; PMID 16169070, 17145710]; CBX8 [HINT, HPRD, Lit-BM-17, SPIKE; PMID 22094252, 16169070]; CCT7 [HPRD, SPIKE; PMID 16169070]; CDC42 [HPRD, SPIKE; PMID 16169070]; CDK5RAP2 [HPRD, SPIKE; PMID 16169070]; CEP126 [HPRD, Lit-BM-17, SPIKE; PMID 15383276, 17145710]; CRELD1 [HPRD, SPIKE; PMID 16169070]; CSTF2 [HPRD, SPIKE; PMID 16169070, 16713569]; DLEU1 [HPRD, Lit-BM-17, SPIKE; PMID 16169070]; DNAAF6 [HuRI, IntAct; PMID 25416956, 32296183]; EFNA1 [HPRD, SPIKE; PMID 16169070]; EPC1 [HINT, HuRI, InnateDB; PMID 27153538, 33961781, 14966270]; ESR1 [HINT, HPRD, InnateDB, Lit-BM-17; PMID 11591700, 22081016, 16260778, 17418098]; FAM135B [HPRD, SPIKE; PMID 16169070]; GADD45G [HPRD, Lit-BM-17, SPIKE; PMID 15383276, 16713569]; GAPDH [HPRD, SPIKE; PMID 15383276, 16713569]; GEMIN7 [HPRD, SPIKE; PMID 16169070]; GET4 [HPRD, SPIKE; PMID 16169070]; GMCL1 [HuRI, IntAct; PMID 27107012, 32296183]; GSTO1 [HPRD, SPIKE; PMID 16169070]; H2AX [BioGRID, HINT; PMID 23777805, 18406329, 20224553]; HAP1 [HPRD, Lit-BM-17; PMID 15383276]; HMBOX1 [HuRI, IntAct; PMID 25416956, 32296183]
Binding partners, no direction known: HNRNPH3 [HPRD, SPIKE; PMID 16169070]; IK [HPRD, SPIKE; PMID 16169070]; IKZF3 [HuRI, IntAct; PMID 25416956, 32296183]; IL9R [HPRD, Lit-BM-17, MPPI, NetPath, SPIKE, Wang; PMID 10486269]; ING3 [BioGRID, InnateDB; PMID 30804473, 14966270]; KPNA3 [HuRI, SPIKE; PMID 16713569]; LMNA [HPRD, SPIKE; PMID 16169070]; LZTS2 [HuRI, IntAct; PMID 25416956, 32296183]; MAD2L1BP [HPRD, SPIKE; PMID 16169070]; MBTD1 [BioGRID, HINT; PMID 33594072, 27153538, 33961781]; MRGBP [HINT, SPIKE; PMID 12963728, 15647280, 16230350, 33961781, 17145710]; MTUS2 [HuRI, IntAct; PMID 31515488, 32296183]; NAP1L5 [HPRD, SPIKE; PMID 16169070, 16189514]; NDUFA4L2 [HPRD, SPIKE; PMID 16169070]; NDUFV2 [HPRD, SPIKE; PMID 16169070]; ODC1 [HuRI, IntAct; PMID 25416956, 32296183]; OGFOD2 [HPRD, SPIKE; PMID 16169070, 17145710]; PDCD5 [HPRD, Lit-BM-17, SPIKE; PMID 16169070, 19308289]; PITX2 [HPRD, Wang; PMID 12464179]; PLA2G4A [HINT, HPRD, InnateDB; PMID 11416127, 26303530]; PLEKHA4 [HPRD, SPIKE; PMID 16169070]; POLE2 [HPRD, SPIKE; PMID 16169070]; POLR3F [HPRD, SPIKE; PMID 16169070]; PROSER2 [HINT, HuRI; PMID 33961781]; PSENEN [Cui2007, Wang]; PTPN4 [HPRD, Lit-BM-17, SPIKE; PMID 16169070]; PTPRS [HPRD, SPIKE; PMID 16169070]; RCHY1 [HINT, Lit-BM-17; PMID 14701804, 18263878]; RELA [InnateDB, Lit-BM-17; PMID 22249179]; RGL2 [HPRD, SPIKE; PMID 16169070]
Binding partners, no direction known: RRM1 [HINT, Lit-BM-17; PMID 20159953, 33961781, 26186194]; RUVBL1 [BioGRID, HINT, InnateDB, IntAct, SPIKE; PMID 37075745, 10966108, 15829968, 16230350, 18087039, 33961781, 35271311, 14966270, 11188926, 17145710]; RUVBL2 [HINT, InnateDB, SPIKE; PMID 10966108, 16230350, 33961781, 35271311, 14966270, 11188926, 17145710]; SAT1 [HPRD, SPIKE; PMID 16169070]; SNAPIN [HPRD, SPIKE; PMID 16169070]; SNRPD2 [HPRD, SPIKE; PMID 16169070]; STX11 [HuRI, IntAct; PMID 25416956, 32296183]; SYN1 [HPRD, SPIKE; PMID 16169070]; TELO2 [HPRD, SPIKE; PMID 16169070]; TFIP11 [HINT, HuRI; PMID 34133714]; TRRAP [HINT, InnateDB, SPIKE, Wang; PMID 10966108, 33961781, 35271311, 14966270, 17145710]; ZC2HC1C [HuRI, IntAct; PMID 32296183, 32814053]; ZNF24 [HPRD, SPIKE; PMID 16169070]

Intercellular roles and location: intracellular, receptor
SIGNOR pathways: Acute Myeloid Leukemia
NetPath pathways: Androgen receptor (AR); Interleukin-9 (IL-9); Notch

Target: KAT5
Identifier: Q92993
Protein name: Histone acetyltransferase KAT5